TPR
Organism: Homo sapiens
Identifier: P12270
Protein name: Nucleoprotein TPR

Regulation collected from pathway and interaction resources:
MAPK1 (Mitogen-activated protein kinase 1) activates TPR [HINT, HPRD, PhosphoPoint, SIGNOR, SPIKE, iPTMnet; PMID 12594221, 24938596, 18794356]
ATM (Serine-protein kinase ATM) acts on TPR [NetworKIN, SPIKE; PMID 17570479, 17525332]
ATR (Serine/threonine-protein kinase ATR) acts on TPR [SPIKE; PMID 17478428]
CDK1 (Cyclin-dependent kinase 1) acts on TPR [PhosphoSite, iPTMnet; PMID 24938596]
Signalling regulators without a cited paper, each acts on TPR: CDK2 [HPRD, PhosphoSite, iPTMnet, phosphoELM]; PRKACA [PhosphoSite, iPTMnet]
Signalling regulators without a cited paper, each activates TPR: RCC1 [Wang]
Phosphorylation at Ser1676 by CDK2 [HPRD, PhosphoSite, phosphoELM]
Phosphorylation at Thr1677 by CDK2 [HPRD, PhosphoSite, phosphoELM]
Phosphorylation at Ser1679 by CDK2 [PhosphoSite]
Phosphorylation at Ser2073 by CDK1 [PhosphoSite]
Phosphorylation at Ser2108 by PRKACA [PhosphoSite]
Phosphorylation at Thr2116 by MAPK1 [SIGNOR; PMID 18794356]
Phosphorylation at Thr2137 by MAPK1 [SIGNOR; PMID 18794356]
Phosphorylation at Ser2155 by MAPK1 [SIGNOR; PMID 18794356]
Phosphorylation at Thr2214 by MAPK1 [SIGNOR; PMID 18794356]
Binding partners, no direction known: APC [SPIKE; PMID 20936779]; HTT [HPRD, SPIKE; PMID 15654337]; IFI16 [HPRD, SPIKE; PMID 12513910]; MAP3K4 [SPIKE; PMID 20936779]; NUP153 [HINT, HPRD, Lit-BM-17, Wang; PMID 12802065, 26496610, 31375530]; NUP98 [HPRD, Wang; PMID 11248057]; ZC3HC1 [BioGRID, HINT; PMID 36857168, 33961781]

Intercellular roles and location: intracellular